CCL7: innate immunity interactions
Curated in InnateDB. Organism: Homo sapiens.

BCL6 physically associates with CCL7 gene (physical association; BCL6 DNA, CCL7 RNA). chromatin immunoprecipitation assay, epithelial cell of lung, lung adenocarcinoma cell line, PMID 21801248
CCL7 physically associates with CXCR3 (physical association; CCL7 RNA, CXCR3 DNA). competition binding, epithelial cell, ovary cell line, PMID 9660793
CCR5 physically associates with CCL7 (MCP-3) (physical association; CCL7 RNA). competition binding, epithelial cell, ovary, PMID 10477718
NR3C1 physically associates with CCL7 mRNA (physical association; CCL7 RNA). anti bait coimmunoprecipitation, epithelial cell, bronchial epithelial cell line, PMID 21148795
STAT6 physically associates with CCL7 gene (physical association; CCL7 RNA). chromatin immunoprecipitation assay, epithelial cell of lung, lung adenocarcinoma cell line, PMID 21801248